Omega-hydroxy fatty acyl-CoAs
=============================

SwissLipids class SLM:000508851.
Parent class: Fatty acyl-CoAs
Formula: C23H34N7O18P3SR
SMILES: CC(C)(COP([O-])(=O)OP([O-])(=O)OC[C@H]1O[C@H]([C@H](O)[C@@H]1OP([O-])([O-])=O)n1cnc2c(N)ncnc12)[C@@H](O)C(=O)NCCC(=O)NCCSC(=O)[*]CO
ChEBI: CHEBI:84204
Lipid structures in the class: 2